CBX6: innate immunity interactions
Curated in InnateDB. Organism: Homo sapiens.

RNF2 (RING1B) physically associates with CBX6 (physical association). anti bait coimmunoprecipitation, epithelial cell, prostate gland, PMID 24457600